Type: synthetic organic

Targets:
1. TRPC3 [TRPC3] (activator, agonist; pEC50 7.1; human)
2. TRPC6 [TRPC6] (activator, agonist; pIC50 6.4; human)

Ligand: GSK1702934A